Organism: Heliobacterium modesticaldum (strain ATCC 51547 / Ice1)

Sub-pathway: D-ribose 5-phosphate from beta-D-ribopyranose
Step 1 of 2: D-ribose pyranase, gene rbsD (Helmi_23420), UniProt B0TIM6, EC 5.4.99.62
  beta-D-ribopyranose = beta-D-ribofuranose [RHEA:25432]
  Location: Cytoplasm
  Evidence for the pathway: by sequence model

Pathway: D-ribose degradation (carbohydrate metabolism) in Heliobacterium modesticaldum (strain ATCC 51547 / Ice1).
